Organism: Homo sapiens

Regulation collected from pathway and interaction resources:
1. ATR (Serine/threonine-protein kinase ATR) acts on [this gene product] [SPIKE; PMID 17478428]
2. AR (Androgen receptor) regulates transcription of [this gene product] [HTRIdb; PMID 20610535]
3. HIF1A (Hypoxia-inducible factor 1-alpha) regulates transcription of [this gene product] [HTRIdb; PMID 19828020]
4. hsa-miR-21 targets the mRNA of [this gene product] [miR2Disease, miRTarBase; PMID 19253296]
5. Binding partners, no direction known: CCDC85B [HPRD, SPIKE; PMID 16189514]; DPPA2 [HPRD, SPIKE; PMID 16189514]; EFHC2 [HINT, HuRI, IntAct; PMID 25910212, 25416956, 29892012, 31515488, 32296183]; EHMT2 [HINT, HPRD, HuRI, IntAct, SPIKE; PMID 25910212, 26028330, 16189514, 32296183]; [this gene product] [HINT, HPRD; PMID 11956192, 20955792]; RAB3IP [HINT, IntAct; PMID 25910212, 25416956, 29892012]; RHOXF2 [HPRD, InnateDB, SPIKE; PMID 16189514]; TECPR1 [SPIKE; PMID 20562859]

Intercellular roles and location: ecm, ecm regulator, extracellular, intracellular, secreted

Target: PLOD3
Identifier: O60568
Protein name: Multifunctional procollagen lysine hydroxylase and glycosyltransferase LH3